Regulon: YfmP regulon
Organism: Bacillus amyloliquefaciens FZB42
Source: RegPrecise 3
Regulator type: Transcription factor
Regulation mode: repressor
Size: 2 genes in 1 operons
Method: comparative genomics reconstruction; positions are relative to the first gene's start codon
Biological process: Metal efflux
Regulator family: MerR
Regulator locus tag: RBAM_007640
Regulog: YfmP - Bacillales

Regulated operons:
Operon yfmP-yfmO
  Site: AAGTTTACGTTTACGTTAAGGT at -69 (score 6.9)
  yfmP (RBAM_007640): transcriptional regulator of metal efflux transporter expression, MerR family
  yfmO (RBAM_007650): Metal efflux transporter, MFS_1 family
